MNXR160861: Phospholipase A2 (20:5(5Z,8Z,11Z,14Z,17Z)/20:4(5Z,8Z,11Z,14Z)) (phosphatidylcholine)

Reaction: 1-20:5(5Z,8Z,11Z,14Z,17Z)-2-lysophosphatidylcholine (MNXM1091654) + (5Z,8Z,11Z,14Z)-eicosatetraenoate (MNXM1107770) = Phosphatidylcholine(20:5(5Z,8Z,11Z,14Z,17Z)/20:4(5Z,8Z,11Z,14Z)) (MNXM1093805) + H2O (WATER)
Not balanced or not checked.
Compounds:
- 1-20:5(5Z,8Z,11Z,14Z,17Z)-2-lysophosphatidylcholine (MNXM1091654; biggM:1agpc205)
- (5Z,8Z,11Z,14Z)-eicosatetraenoate (MNXM1107770; chebi:32395), C20H31O2, charge -1, SMILES CCCCC/C=C\C/C=C\C/C=C\C/C=C\CCCC(=O)[O-]
- Phosphatidylcholine(20:5(5Z,8Z,11Z,14Z,17Z)/20:4(5Z,8Z,11Z,14Z)) (MNXM1093805; biggM:pc205n3204n6)
- H2O (WATER; mnx:WATER), H2O, charge 0, SMILES [H]O[H]

The same reaction in each source database:
- BiGG PLA2PC_EPA_ARA_c (Phospholipase A2 (20:5(5Z,8Z,11Z,14Z,17Z)/20:4(5Z,8Z,11Z,14Z)) (phosphatidylcholine)): H+ + Arachidonic acid + 1-20:5(5Z,8Z,11Z,14Z,17Z)-2-lysophosphatidylcholine = H2O H2O + Phosphatidylcholine(20:5(5Z,8Z,11Z,14Z,17Z)/20:4(5Z,8Z,11Z,14Z))
